Organism: Neurospora crassa (strain ATCC 24698 / 74-OR23-1A / CBS 708.71 / DSM 1257 / FGSC 987)

Sub-pathway: AMP from IMP
Step 1 of 2: Adenylosuccinate synthetase, gene NCU09789, UniProt Q7S604, EC 6.3.4.4
  IMP + L-aspartate + GTP = N(6)-(1,2-dicarboxyethyl)-AMP + GDP + phosphate + 2 H(+) [RHEA:15753]
  Cofactors: Mg(2+)
  Location: Cytoplasm
  Evidence for the pathway: by sequence model

Pathway: AMP biosynthesis via de novo pathway (purine metabolism) in Neurospora crassa (strain ATCC 24698 / 74-OR23-1A / CBS 708.71 / DSM 1257 / FGSC 987).
